Monensin
Macaca mulatta, Comparative Toxicogenomics Database, MeSH D008985

Effects on cell and tissue processes:
- Monensin results in decreased viral life cycle, in Kidney, Cell Line (PMID 30918074)
